Organism: Caulobacter vibrioides (strain NA1000 / CB15N) (Caulobacter crescentus)

Sub-pathway: CoA from (R)-pantothenate
Step 4 of 5: Phosphopantetheine adenylyltransferase, gene coaD (CCNA_01652), UniProt B8GVE7, EC 2.7.7.3
  (R)-4'-phosphopantetheine + ATP + H(+) = 3'-dephospho-CoA + diphosphate [RHEA:19801]
  Cofactors: Mg(2+)
  Location: Cytoplasm
  Evidence for the pathway: by sequence model

Pathway: coenzyme A biosynthesis (cofactor biosynthesis) in Caulobacter vibrioides (strain NA1000 / CB15N) (Caulobacter crescentus).
